ROX1 regulon (part 4 of 4)
Saccharomyces cerevisiae S288c, YEASTRACT+

Systematic name: YPR065W
Product: Rox1p
Targets: 5140 genes: 429 with DNA binding evidence, 5047 with expression evidence, 336 with both
Sign: positive means that the factor raises the gene's expression

SSH1, YBR284W, APE3, APM3, SNF5, CTP1, VBA2, SUL1, PHO89, COS2, KAR4, PBN1, APA1, GID7, STE50, YCL021W-A, STP22, RVS161, CWH43, SRD1, YCR025C, BPH1, BUD5, ARE1, CPR4,
SSK22, FIG2, KIN82, MSH3, CDC50, YCR099C, EMA35, YDL241W, GYP7, MFG1, HO, GCS1, FMP45, RTN2, GGC1, YDL186W, VMA1, UGA3, CDC36, CRD1, PPH21, TMA17, PMT5, YDL086W, YET3,
BDF2, RAD59, ARP2, GPM2, YDL012C, RCR2, PSF1, ENA5, ENA1, HEM13, IPT1, TVP23, UBC13, BMH2, TMN2, VBA4, SAC6, DOP1, EKI1, TAF10, SAS4, UPC2, CRF1, HTA1, HEM1,
RTN1, PRP42, MET32, EXG2, AKR1, PMP3, DPP1, ZIP1, SRP101, DPL1, SUR2, SRB7, TFB1, YFT2, PEP7, YCG1, YSP2, YDR344C, MOR1, ATO3, YDR415C, ARO80, PPM1, PPZ2, GPI19,
RIB3, IZH1, ITR1, SAM2, GRX2, EMI2, RMD6, VMA8, FRD1, UTR2, GLC3, VAB2, IRC22, TIR1, HEM14, BUD25, BIM1, RPN3, PRO3, MXR1, SAH1, ERG28, ACA1, PIC2, RGI1,
VTC1, ALD5, GET2, MET6, TSC11, PRS2, AVT6, SCS2, DSE1, COX15, DDI1, SPI1, YER152C, YER181C, TOG1, YER187W, DAK2, EMP47, RIM15, WWM1, VTC2, UBP6, GSY1, MET10, IRC6,
DUG1, PRE4, HXK1, IRC7, MNT2, ZRT1, RTG2, RMR1, HAP2, VRG4, YIP4, STR3, GTS1, YIP5, NUT1, ROG1, MET13, YGK1, NBP35, MMS2, HNM1, OLE1, RPT6, HEM2, YGL039W,
ALK1, ATE1, PMC1, ERG26, ECT1, GSC2, YGR035C, BUD9, SCM4, ERG25, GID10, PDC6, CTT1, YGR122W, VSB1, PRE9, THI4, YGR153W, GTO1, PTI1, RTS3, TRS65, ERG1, ATF2, RNR4,
CRH1, YGR201C, TRX2, SLI1, RTA1, HSV2, PUP2, FOL2, HUA1, MAL13, MAL11, COS6, YHL050C, YHL049C, COS8, GOS1, RIM101, AIM17, STP2, ERG11, YSC84, YHI9, SLT2, MSC7, NCP1,
YHK8, HTD2, PCL5, ERG7, PPE1, RTC3, HXT4, TRR2, YHR112C, NDT80, SPL2, YHR138C, CRP1, MPC2, SOL3, THP2, FMO1, OYE2, SVP26, ERG9, AIM46, PPX1, SET5, BAT1, CRG1,
BNR1, TMA108, PRM5, HOS4, COX5B, MOB1, AIM19, CAB2, RCI37, SER33, SPO22, RNR3, YIL055C, MET30, CST6, CAP2, TIR3, AIM21, MSL1, STS1, MET28, FLO11, DAL7, OPT1, RCY1,
PRP21, ELO1, TOH1, ERG20, YJL163C, SNA3, TIM17, IRC9, YAK1, NIT2, PHO86, PRM10, YJL107C, GSH1, LSB6, CHS6, RNR2, VTC4, MHO1, MET3, CAL4, ANB1, UTR1, APS2, ARP3,
HAM1, LIA1, EAF6, ACF4, YJR084W, JSN1, YUH1, SOD1, TDA4, MET5, HOM6, YJR142W, DAN1, PGU1, COS5, COS9, SAC1, CBT1, PTK1, YKT6, HYM1, FAS1, KDX1, RCN1, MRP8,
SRP21, DGR2, YKL107W, APE1, MTC2, CWP1, YJU3, STB6, YET1, MPE1, DCW1, PRI2, YKL033W-A, ARC19, LAC1, CAP1, MET14, GAP1, YKR045C, YSR3, KTR2, CCP1, MET1, YKR075C, OMA1,
TVP38, PTR2, FLO10, MHT1, MMP1, GTT2, HSU1, JLP1, UBI4, BPT1, YEH1, SMF3, TRX1, PDC1, EMA19, OSW2, ERG3, SPC3, SUL2, ERG27, AHP1, CCW12, YPS3, YLR122C, PDC5,
PUT1, SMD3, YLR152C, ACS2, YLR177W, TFS1, YLR179C, NCW2, FRE1, ECM22, TOP3, ERF2, SYM1, HAP1, YLR257W, NEJ1, SEC22, CTS1, YLR287C, YLR302C, MET17, TMA10, GRX8, ARC18, CSR1,
INA1, PUN1, CDC73, TDA5, DIF1, CAR2, VMA6, HMG2, YLR460C, YML131W, ERG13, URA5, TSL1, PRE8, YML083C, HMG1, HUG1, CMP2, GSF2, TSA1, CVM2, ERG6, TRM12, MVP1, PLB1,
ADI1, ERG5, FMS1, MSS1, CCS1, ADH3, YMR084W, YMR085W, PDL32, YMR090W, PGM2, HFD1, FPY1, CTL1, YMR181C, VTI1, ERG2, ERG12, ERG8, FMP42, TAF9, DFG5, YHM2, FAA4, HOR7,
MLO1, YMR253C, GFD1, TPS3, SAP30, SCS7, DSK2, PRM15, LIP1, PRE5, DIA1, FET4, PEX6, EGT2, KRE1, BXI1, CAF120, MET2, IST1, PDR17, NRD1, ZWF1, SQS1, ATG4, YNL208W,
NNR1, DUG3, FMP41, ASI2, IGO1, NSG2, CUZ1, NRK1, CYB5, YPT53, RHO2, SUN4, YNL058C, OCA2, LAP2, BOP3, NCE103, YNL018C, SPO1, PYP1, PET8, ATG3, NRM1, RCF2, ARE2,
PPG1, ARC35, AGA1, POP2, MNT4, FRE4, YNR064C, DSE4, BDS1, YOL163W, YOL162W, ENB1, DCP1, HRT1, VPS68, MCH4, YOL118C, WSC3, COQ3, ADH1, MET22, GPD2, GPM3, PSK2, MIM1,
CMK2, IRC10, YOL014W, COQ10, PHO80, YSP3, DNL4, ROD1, HMS1, SHE4, PEP12, IRC23, ETT1, LPL1, TGL5, VPS21, YOR097C, AZF1, CAT5, BAG7, ISN1, GET4, SEY1, MCA1, PTP2,
RCN2, MCT1, MCP1, WTM2, WTM1, SSP2, SRL1, MCH5, SLY41, FAA1, MIP1, VMA4, MRS2, SOG2, PDE2, PRE10, RAD17, ATF1, YOR385W, SAM3, DIP5, APM1, ATG41, FAS2, OXR1,
GUP2, POS5, DAP1, SVS1, ATG5, IDI1, CAR1, INA17, ALD6, SUR1, LCL1, KTR6, OAZ1, MRX11, ERG10, VTC3, IRC15, YPR015C, EAF3, VMA13, ERV2, IRC16, ATG11, MAK3, FCY1,
YPR063C, YPR064W, OPY2, GRS2, PRE2, ISR1, PIS1, PIN3, KRE6, GPH1, MET16, GDB1, SGE1, SNC1, FRT2, CYS3, UIP3, PRM9, MST28, BNA4, PRX1, FUI1, GPI18, RCR1, HHT1,
SCO2, YBR027C, FIG1, TIP1, BAP2, YBR071W, AAC3, PSF2, BNA3, YAR009C, MHF2, YDR098C-B, YER138C, YGR161C-D, YHL009W-B, YJL113W, YLR157C-B, YLR227W-B, DPA10, YOR142W-B, YPL257W-B, YPR158C-D, YPL060C-A, MNC1, AAP1,
SNR61, YBR012W-B, YNCP0022W, YNCL0040W, YNCD0023C, YNCL0007W, YNCM0009C, MIN7, CMI8, YPR170W-B, YMR008C-A

RNA-seq analysis - WT vs TF Deletion (indirect evidence; PMID 39915438). Strain W303. Condition: 60 min: RNA-seq performed in YPAD medium. Overnight cultures were diluted in fresh YPAD and grown for 3 h. Cells were then synchronized in G1 by α-factor treatment for 2 h, washed once in YPAD, and released into YPAD containing 200 mM hydroxyurea (HU). Samples were collected at t=60min: 60 min after release into HU (replication stress condition). Genes positively regulated (1232):
SEO1, PHO3, PHO5, PBY1, YBR096W, SIF2, ALG1, RAD16, LYS2, GRS1, SHE3, HSL7, YBR138C, IRA1, MAK5, YSW1, APD1, ICS2, EHT1, RPS6B, YPC1, MBA1, RPS9B, RPL21A, MSI1,
FTH1, NGR1, ROT2, OM14, ARC40, VHC1, PRP5, YBR242W, RRT2, ENP1, HIS7, ARO4, SHM1, REI1, SLM6, PPS1, DUG2, SSH1, CHA1, VAC17, PRD1, SPB1, EMC1, GFD2, YCL021W-A,
BUD3, GBP2, HTL1, NPP1, RPS14A, ELO2, TAF2, YCR043C, THR4, CTR86, SED4, RSA4, CDC39, EMA35, YCR101C, SOR2, YDL241W, SSB1, DTD1, NOP6, UFD2, INH1, DLD1, NRP1, SAS10,
RPC53, NOP14, RPO21, CDC53, CYK3, TRM3, RPS16B, RPL13A, RPP1A, VAM6, RPL31A, IDP1, SYO1, TSR1, MCH1, LHP1, PRP11, SIR2, NAT1, PRM7, BSC1, DBP10, MPS1, CDC7, TSC13,
ATP16, SNQ2, RPL4B, DAS2, SES1, RPS11A, MRH1, KRS1, YDR042C, NRG1, BAP3, MAK21, YDR061W, RPS13, IPT1, SHU2, VPS41, PDC2, RRP8, VTC5, ARX1, TMN2, MRPL1, VBA4, ARO1,
SAN1, SWI5, KGD2, ENT5, TRM82, SEC7, SUP35, HMO1, RSM24, SCC2, ATC1, CBS2, RKM2, MSC2, UME6, MSS4, GCD6, ADR1, PCF11, LYS4, PEX5, MNN10, HEL2, CCC2, YDR274C,
GCN2, DPL1, ATP5, BFR2, PMT7, HIM1, UTP4, SWR1, YDR341C, HXT6, ATP22, TRP4, ESF1, BCS1, ATP17, ARO10, EFT2, UBA2, SXM1, DIT1, RPL12B, RAD30, HKR1, CYM1, DOT1,
APT2, ECM11, RPS17B, UTP6, RPS18A, YHP1, PPN1, GUK1, NHX1, TOM1, STP1, RMT2, IZH1, PUF6, PLM2, PSP1, GNP1, SLF1, RBA50, QCR7, CAB1, HSP31, FIT1, DLD3, SIT1,
NPR2, SDD1, POL5, RPL12A, AFG1, GDA1, UTR2, CYC7, ANP1, HYP2, MCM3, RIP1, GEA2, PMP2, EDC3, MNN1, YND1, NUG1, CHO1, MIG3, YPT31, FIR1, ZRG8, YER034W, ARB1,
PHM8, MEI4, TPA1, HOM3, FCY2, RPL34A, GPP2, ARG56, RNR1, PTP3, AIM9, UTP7, ILV1, TRP2, SHC1, AST2, RPS8B, NUP157, KAP123, TMN3, RPL23B, RPS26B, PMD1, FTR1, RPH1,
BRR2, COS4, SNZ3, AQY3, DAK2, FET5, EPL1, LPD1, SMC1, BLM10, SAD1, YFR006W, FAB1, PES4, PTR3, RPL2A, IRC5, GUS1, CSE1, CLG1, SKI8, MIG2, SIP2, YGL204C, KEX1,
ARO8, MCM6, GCN1, COX13, CDC55, COX4, TPN1, ROK1, RAD54, ARI1, NUT1, RPL9A, RPL1B, RPS2, ARC1, LSG1, NUP145, MAD1, SCY1, DBP3, HNM1, RPL7A, AFT1, MRH4, PKP2,
SDS23, OLE1, ERV14, YGL039W, YGL034C, CGR1, TRP5, KAP122, PUF4, ERG4, MTL1, YGR035C, CAX4, ORM1, FMP48, ADE6, VHT1, YGR067C, ART5, YGR079W, SLX9, GCD2, RPL11B, PIL1, NNF2,
UTP22, VAS1, NOP7, VOA1, CLB1, PPT1, ASN2, VSB1, UTP8, TPO2, CBF2, ENP2, ECL1, RPL24B, GPC1, CCM1, CYS4, NSR1, TIF4631, MSM1, RBG2, CBP4, PBP1, QCR9, TYS1,
HIP1, ELP2, SER2, YGR210C, ZPR1, RPS0A, CRM1, AZR1, AMA1, SMI1, PHO81, YHB1, KEL2, PEX21, YAP1802, SDA1, BRF1, CPD1, MGA1, RIE1, MES1, YGR266W, SCW4, PXR1, ZUO1,
BIO2, MAL12, COS6, ARN2, ARN1, EFM1, VMR1, RPL8A, OCA5, WSC4, RIM4, RPS20, YHL012W, MRP4, LAG1, OSH7, QCR10, RPL27A, ARD1, DED81, YHR020W, ECM12, YHR022C, THR1, DAP2,
YHR033W, RRF1, YHK8, FSH1, SMF2, COX6, CIC1, YHR054C, RSC30, FYV4, SSZ1, RRP3, SSF1, NMD2, LAM4, HXT1, TRA1, BZZ1, TOM71, YHR125W, FUR1, ECM14, ARO9, SPS100, YHR140W,
DBP8, NMD3, SSP1, KOG1, EGD2, MDM31, UTP9, RIX1, SMN1, RPS4B, SCH9, PHO12, IMD2, YHR218W, VTH1, GUT2, ESL1, RPL40A, SSL2, TMA108, RPL16A, FKH1, ASG1, MET18, KGD1,
POG1, QDR2, RPI1, NUP159, SHQ1, LYS12, UTP25, ICE2, MAM33, RPS24B, YIL067C, VHR1, RPL34B, DFG10, TED1, NOT3, SSM4, IRR1, TIM44, HIS6, FAF1, RPL2B, YIL014C-A, PDR11, FAA3,
EPS1, FLO11, YVH1, MGA2, LYS1, YPS6, YJL218W, NUC1, ACO2, ELO1, CDC6, SOP4, RPS14B, RPS22A, MNN5, ATP12, RPL17B, QCR8, YJL163C, SSY5, DAS1, RPA34, GLG2, RPS21B, MRS3,
YJL132W, RPE1, PHO86, MDV1, UTP10, SET4, GSM1, MEF2, LSB6, SAP185, BCK1, RRN7, BBC1, MPS3, TPH3, CYR1, POL31, SUI2, YJR015W, URB2, NUP85, CYC1, MNN14, MIR1, AIM24,
BUD4, IME1, ADO1, PXP2, ATP2, RPS5, YJR124C, VPS70, RSF2, PMT4, RPS4A, YJR149W, TRP3, LOS1, MST1, FAS1, PRS1, RPL17A, STE3, ZRT3, YKL162C, RSM22, MCR1, LTV1, OCT1,
SHE2, YPK1, RRN3, KTI12, HAP4, UTP11, CWP2, CWP1, RRP14, TEF4, DHR2, PSG1, NUP100, MSN4, SFK1, MMO1, PHD1, PTM1, MAK11, SWD2, ATP7, URB1, UFD4, MIC60, ALY1,
DBP7, RPC37, CAF4, MRS4, UTP30, YKR070W, TRZ1, MTD1, NUP133, OMA1, TGL4, PTR2, RPL40B, UBP11, GEX2, YLL054C, FRE6, YBT1, RPL8B, RIX7, GPI13, TPO1, BPT1, SOF1, DRS1,
DNM1, CMS1, PAM18, RLP24, SDO1, IZH3, RPL15A, YLR036C, COX12, FRE8, RPS0B, ERG3, SHM2, FRS1, RPL22A, MEF1, RFU1, BUD20, RPL10, EMP70, KIN2, CDC45, REA1, MSL5, CLF1,
DIP2, ZRT2, ACE2, TIS11, SLS1, DPH6, ACF2, PEP3, STM1, ACS2, YLR156W, YLR161W, RPS31, UPS2, DPH5, SAM1, RPL37A, ATG26, MMR1, PEX13, PWP1, NOP56, HMX1, FRE1, UTP13,
IFH1, VPS34, MAP1, RCK2, YEF3, CQD2, LCB5, RPS28B, SEC22, YCS4, MCM5, DBP9, YSH1, YLR287C, GCD7, GSP1, ATP14, ECM38, EXG1, ACO1, STT4, IMH1, CDC25, ATG39, MMS22,
RPL38, NMA1, NUP2, SGD1, RPP0, SPO77, FKS1, GAS2, RPL26A, KAP95, DIC1, BUD8, RPS22B, NAM2, IKI3, STE23, CST9, COX8, AFG2, RPL31B, UTP21, VIP1, INA1, URA4, CRN1,
RPS1A, RPL6B, FPR4, RIF2, FMP27, PHO84, BUL2, ZDS2, URA5, RPM2, ALO1, YML082W, DUS1, WAR1, HMG1, RPL6A, TCB3, ORC1, TEM1, RPS1B, NTE1, SML1, CMP2, IMD4, CYB2,
SUR7, GAL80, RSE1, RRN11, AMD1, RPS18B, NSE5, APT1, SPT5, CDC5, MIX17, PLB2, CLU1, BUD22, ERG5, EIS1, HOF1, ERB1, FET3, RNA14, ARG7, NAT4, MOT3, TVP18, PDS5,
YTA12, UTP15, ATP25, SRT1, LAF1, HFD1, ASC1, STO1, ECM16, POM152, RRB1, REC114, ERG29, GAT2, RPL13B, RPS16A, NDE1, TIF34, YIM1, DNF3, MME1, EAR1, SPT21, GCV2, GYL1,
YMR209C, MGL2, EFR3, GAS3, GUA1, ERG8, UBP8, RRP5, RPS10B, RNA1, BCH1, RNT1, RPL20A, ZRC1, FAA4, COX7, TRM732, TIF11, YMR265C, RSN1, SCS7, GPI12, AEP2, HAS1, YME2,
UBP15, FKS3, PSE1, SNO2, SNZ2, VNX1, PHA2, STB1, TRF5, CLA4, MID1, TOF1, LYP1, POL2, ORC5, MRPL17, NRD1, RPA49, CRS1, SIN4, YNL234W, PDR16, JJJ1, ADE12, ALG9,
SSB2, RIO2, YNL193W, SRP1, UBP10, IPI3, RPS3, NOP13, APC1, RIA1, YNL162W-A, NSG2, RPC31, AAH1, KRE33, CPT1, FAR11, NAF1, NMA111, TOM70, YNL115C, DBP2, NOP15, LEU4, PHO23,
TOP2, MKT1, RPL16B, FKH2, RPL9B, NOP2, COX5A, ALG11, COG6, KTR5, CIT1, LRO1, NRM1, PHO91, ACC1, TIM23, YNR021W, CPR8, COQ2, MVD1, LYS9, ESF2, HOL1, BIO5, YNR065C,
YNR066C, YOL160W, ENB1, FRE7, GRE2, NOP8, ARG8, RTC1, BSC6, PFK27, ALR1, YGK3, HRP1, RPS19A, RPL18A, SKM1, IZH4, WRS1, HMI1, IRA2, BRX1, RIB2, ARG1, SPE2, GAL11,
GSH2, RRT8, NOP12, RPS15, RPP2A, GAS5, YAP7, ESC8, RCL1, IZH2, CIN5, YOR029W, CKB2, DBP5, RAT1, RSB1, NOB1, SGT1, RPL3, CYT1, YOR072W, SGO1, SKI7, TCB1, PTC5,
CMR2, RKI1, RPS7A, NUP1, RAS1, VAM3, RGS2, LEU9, CEX1, UBP2, RGA1, AFI1, EFT1, IDH2, LSC1, THI80, MDM32, PDR5, SLP1, MTR10, PNS1, GLN4, LCB4, MPC54, GAC1,
SER1, TUF1, MSB1, PEX27, SLK19, RET1, MGM1, STE4, ODC2, SSP2, APC5, TRE2, GCD1, YTM1, TPO4, PLP2, YPK9, RPS10A, NOP58, RPL20B, COT1, FAA1, MYO2, ALA1, RPA43,
RPA190, CIN1, CIR2, VTS1, PRT1, YOR365C, GDH1, FIT2, FIT3, FRE5, YPL277C, KEL3, FUM1, RPL36B, RBD2, YPL245W, RVB2, FAS2, ALG5, NEW1, RPL1A, BMS1, PUS1, SRP72, TYW1,
APL5, RSA1, GUP2, POS5, RTT10, TRE1, SPT14, COX10, CDC60, PRM4, NOP53, KES1, MKK2, GIP3, ISU1, ODC1, RPL5, NAN1, KAP120, TFB2, MEI5, IDI1, YPL113C, MSD1, GLR1,
RPS6A, ELP3, BRO1, RPL21B, ATP4, UBP16, BTS1, YPL068C, ALD6, PDR12, CAM1, NOP4, PMA2, SKS1, RMI1, MET12, HST2, RQC2, PDH1, AIM45, HAA1, RPA135, CMR3, RLF2, ATP20,
AGC1, NTO1, ARP7, ROX1, SPE3, YPR071W, TKL1, TEF1, NVJ2, RPL11A, RPC40, MRD1, RGC1, CLB2, AXL1, CTR1, YPR127W, TAZ1, NOC4, ASN1, NCE102, SUE1, NCA2, TPO3, JIP5,
GDB1, PZF1, QCR2, OPT2, YPR196W, YPR203W, SNR80, SNR87, BDH2, ECM1, AIM2, CLN3, CYC3, FUN12, MYO4, MAK16, FUN26, MDM10, EFB1, ADE1, YAT1, PHO11, YBL112C, YBL111C, SRO77,
ATP1, BNA4, BRN1, RPL32, RPL23A, NUP170, RPS8A, PRS4, UBP13, TOD6, COR1, ECM13, STU1, PET9, YBL028C, RPL19B, LSM2, NCL1, PIM1, SCT1, PDR3, KAP104, OLA1, CDS1, RPL4A,
CHS2, ATP3, FAT1, FMP23, RPS11B, YRO2, PRP6, UBP14, AKL1, CNM1, TAT1, RDH54, PFF1, RPG1, MIS1, IST2, DPB11, ARG3, ALY2, SCP160, NET1, ARG2, UTP18, MTR4, UBX6,
HCA4, VPS53, NFT1, YCL019W, YCL012C, YDR034C-D, YDR034C-C, YDR170W-A, YDR210W-A, YDR261C-C, LYS20, YER160C, YER053C-A, YFL002W-A, YGR027W-B, YGR038C-A, YGR038C-B, TLC1, YGR027W-A, YGR109W-B, YGR109W-A, YGR161C-C, RDN58-2, YJR028W, DPI8,
LSO1, IMT1, YKL096C-B, LYS21, YLR154C-H, YLR154C-G, YLR227W-A, YLR410W-A, YMR001C-A, YML054C-A, YML040W, YMR242W-A, YNL284C-A, YNL054W-A, YOL103W-A, MIP6, YOR192C-A, YOR343W-B, YOR343W-A, YPL257W-A, YPR137C-A, YPR158C-C, YPR158W-A, YBL005W-A, YBL071C-B,
YJL047C-A, AAP1, SNR44, SNR63, SNR72, YCL020W, YDR210C-D, YDR210W-B, YDR261W-A, YDR261W-B, YFL002W-B, YGR161W-A, YGR161W-B, YHR214C-B, YHR214C-C, YLR410W-B, YML045W-A, YMR046C, YMR050C, YMR051C, YNL054W-B, YOR192C-B, YOR192C-C, YPR158W-B, YNCD0014C,
YBL100W-A, YBL100W-B, YBL100W-C, YLR157W-D, RDN5-1, RDT1, RDN5-2

RNA-seq analysis - WT vs TF Deletion (indirect evidence; PMID 39915438). Strain W303. Condition: 60 min: RNA-seq performed in YPAD medium. Overnight cultures were diluted in fresh YPAD and grown for 3 h. Cells were then synchronized in G1 by α-factor treatment for 2 h, washed once in YPAD, and released into YPAD containing 200 mM hydroxyurea (HU). Samples were collected at t=60min: 60 min after release into HU (replication stress condition). Genes negatively regulated (1250):
FLO9, NHP6B, YBR090C, TIM12, RXT2, FES1, VID24, CYC8, MUD1, TPS1, OPY1, CKS1, ADH5, AMN1, IFA38, TOS1, YSY6, ARL1, TYR1, SSE2, SEC66, UMP1, SMP1, NTC20, PGI1,
DER1, COS111, MET8, SDS24, PCS60, DAD3, AAG1, ALG7, GPX2, SRB6, SHG1, TAE1, MIC12, YPT10, TSC10, DPB3, PAF1, APE3, BSD2, VBA2, SUL1, PHO89, MAL33, COS2, PBN1,
LRE1, APA1, POF1, MGR1, PDI1, YCL042W, GLK1, GID7, ATG22, GRX1, MXR2, HIS4, BIK1, RNQ1, HBN1, FRM2, AGP1, LEU2, SGF29, YCL002C, RER1, RVS161, PGK1, CWH43, SRD1,
RIM1, RRP43, ARE1, YCR050C, TAH1, RAD18, ATG15, CPR4, IMG2, SSK22, SOL2, FUB1, TRX3, CSM1, KIN82, HMRA2, HMRA1, YCR102C, PAU3, AAD3, COS7, HXT15, AAD4, PHO13, YPD1,
GYP7, GDH2, PRR2, YDL211C, GGC1, SEC31, SNF3, NUS1, ARF1, YDL186W, GID12, FAP7, CDC9, LDB17, ARF2, STF1, PCL2, HNT1, YDL124W, IWR1, YDL114W, TMA17, GET3, PMT1, PMT5,
YDL085C-A, YET3, BDF2, CBS1, RAD59, PSA1, SLC1, DIA3, GPM2, SLX5, YDL012C, APC11, RPT2, PTC1, NHP10, TRP1, ATG31, NSI1, VPS54, HEM13, HEM12, TPI1, DET1, AIM7, DOA4,
FMP16, STN1, RRP1, UBC13, GRX3, BMH2, TMA64, INO2, SAC6, MRX16, RUB1, EKI1, CPR1, SSY1, STB3, HSP42, CSN9, SND1, CCT6, SLY1, SPC19, YDR209C, UPC2, AHA1, SPR28,
GTB1, YDR222W, CRF1, HTB1, HTA1, ADK1, SIR4, COX20, HEM1, FMN1, SEC26, MET32, HSP78, EXG2, YDR262W, DIN7, RRP45, PHM6, MRX10, INM2, SUR2, PFU1, TFB1, SWA2, DAD4,
PEP7, YCG1, SVF1, PAL1, TRR1, SPC110, SEM1, YPR1, YRA1, ATO3, IAT4, NCB2, URH1, PDR15, ADE8, STE14, DFM1, NPL3, GPI17, GPI19, THI74, TSA2, HEH2, TLG1, YDR476C,
PEX29, PHO8, RIB3, SAM2, LPP1, GIN4, SMT3, EMI1, GRX2, EMI2, GRH1, EUG1, FPR2, FDC1, IRC4, PRB1, VMA8, FRD1, YEF1, SPF1, ECM10, BUD16, TIM9, MMS21, GTT3,
UBC8, GLC3, MIT1, YEA6, GIM4, WBP1, PMI40, SEC3, TIR1, PRE1, PRP22, HEM14, BUD25, SBH2, GAL83, EDC2, YER039C-A, MXR1, SAH1, ERG28, FCY21, THO1, RGI1, TDA2, VTC1,
YOS1, SBH1, DOT6, MET6, IES5, AIM11, PRS2, SSA4, RTT105, AVT6, SCS2, GLO3, DSE1, YER134C, YER138W-A, COX15, SPI1, YER152C, PET122, MYG1, COG3, BUR6, SPT2, ADK2, GRX4,
TOG1, DDI3, FMP32, SEC53, OTU1, YPT1, HAC1, SMX2, YPI1, RPN11, FAR7, UBP6, IOC3, CMK1, GSY1, CSS2, ATG18, ROG3, LSB3, ULI1, MET10, OSW7, SAP155, ERJ5, KEG1,
DUG1, CNN1, RET2, HXK1, ADH4, ZRT1, FZF1, HXK2, RMR1, SAP4, MTC3, VRG4, NIF3, BOL2, EMP24, YIP4, DSD1, STR3, TOS3, NUP49, AMS1, INO80, ARO2, ROG1, SEC27,
PCL10, SOH1, SCS3, MET13, NAB2, YGL108C, SPC105, NBP35, LIF1, MIY3, MPC1, KXD1, PYC1, DUO1, TYW3, DST1, HEM2, OCH1, PNC1, PIB2, ALK1, CKB1, ATE1, LEU1, PMC1,
ERG26, TFG2, ECT1, STF2, SEC9, NMA2, MCY1, YGR017W, UGA1, MSP1, GSC2, ACB1, KSS1, RME1, YGR045C, SCM4, MUP1, SPR3, COX18, SPT4, GID10, TWF1, PDC6, CTT1, ASK10,
VMA21, MEP1, YGR122W, BTN2, RSR1, YGR153W, GTO1, RTS3, GTR2, PEX35, PSD2, YIP1, ERG1, RNR4, CRH1, PDX1, XKS1, FYV8, YGR201C, TRX2, RTA1, TOS2, HSV2, SPG1, PFK1,
LSC2, PUP2, COQ6, GND2, HUA1, TAF1, RTT102, YOR1, ERV29, MAL13, YHL050C, COS8, MUP3, AIM17, STP2, ERG11, DIA4, YSC83, YHI9, SLT2, MSC7, VMA10, NCP1, DOG2, DOG1,
INM1, CUP1-2, CPR2, HTD2, ERG7, YHR078W, RTC3, HXT4, SFB3, KIC1, GRE3, UBA4, YHR112C, IGO2, WSS1, SPL2, YHR138C, CHS7, CRP1, MTC6, SPO16, MPC2, SOL3, ENO2, FMO1,
ROF1, OYE2, GND1, CTF8, AIM46, SET5, BAT1, CRG1, YHR214W, YIL165C, NIT1, CCT2, AXL2, RRT14, PRM5, HOS4, COX5B, SEC24, YIL108W, PFK26, XBP1, AIM19, CAB2, SEC28, SER33,
HOP1, RNR3, FIS1, YRB2, ARC15, SNP1, YIL055C, GPP1, MET30, AGE2, CST6, TIR3, EST3, BET1, CFD1, YIL001W, MPH1, EGH1, RPR2, YIR016W, MET28, SEC11, MND2, DAL4, DAL7,
DAL3, YJL213W, YJL206C, NCE101, MBB1, GON7, TOH1, HAL5, HSP150, INO1, SNA3, ROQ1, TIM17, IRC9, YAK1, RPB4, YUR1, NCA3, IME2, GSH1, RNR2, APS3, VTC4, CCT8, COX16,
PRE3, TDH2, MET3, ILV3, LSM8, MDE1, GEF1, SSC1, TAH11, ANB1, UTR1, ISY1, RAD7, BFA1, KCH1, HIT1, APS2, YAE1, LIA1, OPI3, MOG1, BNA2, STE18, YJR096W, SOD1,
ECM27, LIH1, TDA4, JHD2, EFM3, MET5, IML1, HOM6, YJR142W, DAN1, DAN4, DAL5, HXT16, COS5, SAC1, EMC3, ADD66, MNN4, PTK1, PEX1, YKT6, ACP1, CNB1, TPO5, MCD4,
RCN1, NNR2, MRP8, PMU1, SRP21, YKL107W, AAT1, GFA1, APE1, CAB3, SRX1, MUD2, LHS1, STB6, OSI1, YKL069W, YNK1, YET1, BLI1, TOA2, ELM1, SPC42, NFU1, GPX1, URA6,
SKA1, CDC16, RAM2, ARC19, PRP40, CCE1, LAC1, DID4, MET14, OSH6, MEH1, RSC4, FOX2, PRY2, IRS4, VPS51, BCH2, UTH1, FMP46, TRK2, KTR2, CCP1, BET3, MET1, VPS501,
TVP38, SRL3, PCK1, SIR1, MHT1, MMP1, GTT2, HSU1, JLP1, YLL056C, COF1, UBI4, GRC3, IRC19, ISA1, HSP104, SSL1, SSK1, PML1, NFG1, TRX1, PDC1, EMA19, SPC3, FYV7,
LAM6, BOS1, SIC1, EMP46, SRL2, GAA1, SUL2, IOC2, LCL2, YLR108C, AHP1, HOG1, AVL9, YPS1, YPS3, YLR122C, YLR125W, YLR126C, YLR152C, ASP3-1, ASP3-3, ASP3-4, APS1, YLR177W, TFS1,
YLR179C, TOS4, MDL1, NCW2, NMT1, PBA1, YKE2, COQ9, HRD3, SEC13, CRR1, CPR6, CCC1, ECM22, BNA5, SYM1, NDL1, YLR255C, HAP1, YLR257W, GSY2, HSP60, VPS63, CMG1, CTS1,
SEC72, HRI1, YLR302C, MET17, CWC24, TMA10, ORM2, TAL1, RSC2, GRX8, ARC18, VID22, STP3, SEC61, CSR1, BDF1, PUN1, RPN13, ATG17, SPP382, TDA5, MAG2, ATG23, ECM30, DIF1,
CAR2, VMA6, NBP1, YLR460C, PAU4, COS3, YML131W, ERO1, COX14, MSC1, RSC9, TUB3, NAB6, ATR1, YML108W, CAC2, TSL1, UFO1, YML083C, CFF1, HUG1, SPC2, YML053C, GSF2, RCF1,
USA1, TSA1, YOX1, UNG1, CVM2, UBX2, ERV25, TRM12, GLO1, YPT7, PLB1, ADI1, HXT2, FMS1, MAC1, UBC7, CCS1, SUB1, YET2, IOC4, BUB2, AAC1, SDD2, SEC14, ADH3,
YMR085W, PDL32, YMR090W, SNZ1, MTG1, PGM2, MYO5, MED11, YMR114C, NCW1, PKR1, RIM11, SWP1, NUP53, HLJ1, INP2, SIP18, MMT1, FPY1, CTL1, SSO2, ADD37, SPG5, CLN1, PFK2,
ERG12, SCJ1, TRS130, ESC1, RNH1, TAF9, GTO3, HOR7, MLO1, YMR262W, CUE1, URA10, ZDS1, BUL1, DSK2, PRM15, ATR2, MRPL33, TDA1, PRC1, LIP1, SCW10, GLC8, PRE5, DIA1,
YMR316C-A, FET4, YMR320W, COS1, BXI1, YPT11, TOS6, RIM21, PCL1, CUS2, HCH1, MET2, IST1, PDR17, TEX1, MPA43, CWC25, ELA1, ATG4, VID27, MRX7, YNL208W, NNR1, GCR2, SLZ1,
YNL194C, ASI2, IGO1, PGA2, ALF1, LSM7, MFA2, DCP2, DMA2, CYB5, YAF9, OCA1, RAS2, APP1, YPT53, YNL092W, RHO2, SNN1, TPM1, APJ1, GCD10, YNL058C, SFB2, YNL046W, YIP3,
YNL040W, NCE103, HHT2, HHF2, PBI2, HEF3, PYP1, SIS1, LST8, PET8, ATG3, YNR014W, RCF2, MRPL50, SEC12, BUD17, HUB1, EGO4, RSM19, MRX15, PUL4, COS10, BDS1, YOL163W, YOL162W,
IMA2, HXT11, RIB4, MDH2, MCH4, YOL118C, RRI2, MSN1, INO4, NDJ1, TPT1, PKH2, COQ3, RFC4, ADH1, PHM7, NUF2, MET22, GPD2, GPM3, THI20, PSH1, DDR2, PSK2, PEX15,
PRE6, SMC5, SIL1, MDM38, MIM1, LAG2, IFM1, TSR4, TOS7, CMK2, IRC10, HTZ1, MDM12, CSI2, ALG6, YSP3, DNL4, SGT2, TIR4, HSP10, STI1, HMS1, AKR2, SHE4, PEP12,
CYC2, IRC23, ETT1, VHS3, ASE1, MSA1, VPS5, VAM10, UFE1, TGL5, OST3, VPS21, KTR1, OST2, YOR111W, TRS33, GCY1, PFY1, CAT5, ORT1, BAG7, RUP1, YRM1, DCS2, MED4,
HEM15, GSP2, IES4, SPR1, LIP5, MCA1, DED1, PTP2, SAS5, RCN2, DSC3, ISU2, WTM2, WTM1, MGE1, DFR1, HES1, ABP140, ENV9, CLP1, SEC63, CDC31, RDL1, MPD1, YOR289W,
YOR292C, MBF1, MCH5, PMT3, SNC2, MIP1, VMA4, MRS2, TYE7, PYK2, SNX3, RAD17, ATF1, AMF1, RDR1, YOR385W, KAR9, PLC1, ACM1, THI21, CLN2, ATG41, YPL247C, HUT1, HSP82,
MMT2, FLC1, SAR1, YPL216W, CBP3, PGC1, HRR25, OXR1, OYE3, SVS1, YPL162C, BEM4, YPL150W, ATG5, POC4, SPP1, CAR1, GDE1, INA17, MGR2, SEC62, YPL088W, YDC1, GCR1, GRX5,
SUR1, LCL1, LGE1, OAZ1, ARL3, SGF11, MRX11, YPL039W, ERG10, SMA1, IRC15, MRPS16, TAF3, RET3, HAT1, ICL2, YPR015C, DSS4, SDD4, EAF3, CSR2, VMA13, ERV2, IRC16, NHP6A,
YPR053C, BRR1, FCY1, YPR064W, ISA2, HOS1, LTP1, OPY2, MRL1, GRS2, ASA1, SUA7, ASR1, RDS3, TMH18, SNT309, YTH1, PIS1, RRG8, URN1, PIN3, GPH1, MET16, YPR172W, CSA1,
BET2, PRP4, HDA3, SEC23, SMX3, DPM1, AI3, HED1, COX2, BDH1, PEX22, BOL3, MTW1, POP5, PRP45, SNC1, FRT2, SYN8, CYS3, SWC3, ERP2, SSA1, VPS8, TFC3, ERP1,
SWD1, RFA1, CDC15, PRM9, YAR066W, YAR068W, MIX23, ROX3, SCS22, ALG3, ATG8, SSA3, PRX1, PTC3, SEC17, MOH1, ERD2, RIB1, HEK2, HAP3, RFT1, HIR1, LDB7, HTB2, ECM15,
RER2, COQ1, RCR1, DSF2, FLR1, MNN2, POA1, SCO2, SCO1, YBR062C, NRG2, TIP1, YBR071W, HSP26, UBC4, TEC1, AAC3, YBR085C-A, POL30, GWT1, TAX4, PRY1, PRY3, SMC3, DLS1,
COA3, IKS1, ZAP1, PEP8, NUP192, SNX4, KAR2, BET4, MAD2, YBR200W-A, MHF2, YDR098C-A, CMI7, YJL113W, YKL183C-A, YKL068W-A, TAR1, HSK3, DPA10, VMA9, KSH1, YNR075C-A, MCO10, YPL060C-A, YPL038W-A,
MNC1, SNR32, SNR41, SNR45, SUS1, YGR161W-C, YNCG0022W, YNCD0023C, YNCD0020W, YNCE0021C, YNCG0033W, YNCP0001C, SCR1, WIP1, MEO1, MIN7, YDL022C-A, CMI8, YGL194C-A, DPM2, MIN9, YPR170W-B, YHR054C-B, YKL104W-A, YJR107C-A

RNA-seq analysis - WT vs TF Deletion (indirect evidence; PMID 39915438). Strain W303. Condition: 0 min: RNA-seq performed in YPAD medium. Overnight cultures were diluted in fresh YPAD and grown for 3 h. Cells were then synchronized in G1 by α-factor treatment for 2 h, washed once in YPAD, and released into YPAD containing 200 mM hydroxyurea (HU). Samples were collected at t=0min: immediately after α-factor synchronization (pre-HU release). Genes positively regulated (669):
PHO3, IML3, RAD16, GRS1, MRPS9, CNS1, ICS2, AMN1, EHT1, MBA1, RPS9B, DER1, OM14, AAG1, THI2, ISW1, REI1, MIC10, SPB1, POF1, PDI1, FRM2, AGP1, SAT4, HSP30,
SLM5, PMP1, SOR2, HXT15, CWC2, HEM3, NUS1, INH1, DLD1, SFA1, NOP14, UBP1, YDL114W, PMT1, RAM1, COX9, IDP1, KNH1, STP4, PRP11, SIR2, PRM7, BSC1, RTK1, GPD1,
OSH2, ATP16, YRB1, GCV1, RAD28, MIX14, MRH1, BAP3, HEM12, MAK21, DNF2, MRPL1, KGD2, HMO1, SDH4, ATC1, CCT6, MSS116, YDR209C, ADR1, RAD9, ADK1, ATP5, BFR2, HIM1,
SWA2, HXT3, SVF1, MRP1, ESF1, BCS1, ATP17, UTP5, HPT1, URH1, DIT1, MRP20, PDR15, PUF6, LPP1, GMC1, GNP1, RBA50, HLR1, HSP31, YDR541C, YEL073C, SIT1, POL5, RML2,
TCA17, GDA1, MCM3, SPF1, RIP1, MMS21, MIT1, MNN1, PMI40, AFG3, ZRG8, ARB1, PHM8, CAJ1, PET117, FCY21, GPP2, ICL1, ARG56, RNR1, MRX1, ICP55, SER3, SBH1, RAD51,
KAP123, GLO3, LCP5, PMD1, FTR1, MYG1, YER158C, YFL065C, SNO3, SNZ3, SEC53, FET5, YFL040W, RPO41, LPD1, HSP12, MSH4, DCV1, AIP5, FAB1, PES4, ULI1, QCR6, PHO4, ERJ5,
BNA6, YFR057W, MTO1, ADE57, EMP24, IME4, COX13, COX4, TOS3, RCK1, ARI1, INO80, YGL149W, ARO2, YGL138C, SCS3, PRP43, TOS8, PYC1, MIG1, PMA1, DPC29, ACB1, FMP48, ADE6,
YGR067C, ART5, YGR079W, PIL1, NOP7, CLB1, CLB6, PPT1, TPO2, CBF2, VPS62, ENP2, CCM1, NSR1, TIF4631, MSM1, QCR9, HGH1, HIP1, CIR1, ZPR1, LSC2, SDA1, SOL4, MGA1,
ENO1, RAD2, MES1, SCW4, PXR1, ZUO1, BIO2, RPL8A, YLF2, OTU2, MRP4, QCR10, MAS2, PUT2, DOG2, DOG1, FSH1, COX6, CUP1-2, RSC30, SSF1, NMD2, AHT1, HXT1, SFB3,
MSH1, FUR1, YHR140W, SSP1, PHO12, IMD2, VTH1, GUT2, REV7, KGD1, QDR2, RPI1, SEC24, RSM25, THS1, SEC28, MAM33, HIS6, FAF1, INP51, MGA2, YPS6, NUC1, RBH1, CIS3,
FAR1, SMT1, PBS2, MDV1, MEF2, SAP185, SSC1, CYC1, HIT1, MIR1, BNA2, IME1, ATP2, YJR124C, MGM101, DAN4, YJR154W, AAD10, HXT16, SOR1, JEN1, URA1, MST1, MTR2, STE3,
EBP2, MCD4, RSM22, SDH1, SDH3, MRPL31, PGM1, APN1, HAP4, SEG2, GFA1, CWP2, MDH1, RRP14, TEF4, DHR2, MUD2, LHS1, NUP100, MSN4, ASK1, MAE1, ATP7, MRPL13, MIC60,
MTD1, RPF2, BAS1, GEX2, YLL054C, YLL053C, AQY2, SDH2, TPO1, COX19, SOF1, COX17, DRS1, NOC3, PAM18, RLP24, UBR2, AAT2, YLR030W, YLR031W, COX12, FRE8, FCF2, SHM2, BMT6,
MEF1, GAL2, MIM2, LCL2, YLR126C, DIP2, ZRT2, STM1, YLR156W, UPS2, ATG26, PWP1, NOP56, CQD2, HSP60, ATP14, YLR297W, ACO1, CDA1, NUP2, SPO77, KAP95, DIC1, ILV5, ADE13,
SEC61, NAM2, ATP10, COX8, URA4, ATG17, SPP382, IMD3, MRPL4, FPR4, NBP1, ERO1, NDI1, ATR1, UTP14, RPM2, ATP18, FPR3, ORC1, OGG1, NTE1, IMD4, AMD1, YML6, MIX17,
CLU1, SEC59, BUD22, SOK2, PEX12, SUB1, ERB1, FET3, NAT4, CTF18, YTA12, LAF1, YKU80, ADE17, ECM16, RRB1, REC114, NDE1, SWP1, EAR1, HOT1, DDR48, ECM5, RGM1, ADD37,
MRPS17, GCV2, YMR209C, SCJ1, GAS3, RRP5, RNH1, COX7, YMR265C, RSN1, FCP1, ADE4, SNO2, SNZ2, ERG24, ORC5, MRPL17, CRS1, CWC25, YNL234W, BNI4, ADE12, MGS1, PPN2, PSY2,
RHO5, RIA1, RPC31, AAH1, NAM9, YNL134C, KRE33, TOM70, DBP2, LEU4, EOS1, FKH2, YDJ1, GCD10, POR1, VAC7, COX5A, EFM6, PBI2, CIT1, MRPL50, CPR8, ALG12, NOG2, YNR065C,
YNR066C, COS10, GRE2, NOP8, PPM2, ARG8, PFK27, SMF1, REX4, ATP19, ARG1, YOL057W, THI20, SPE2, GAL11, SIL1, MDM38, PLB3, TOP1, AUS1, RSB1, CYT1, DIA2, RKI1, KTR1,
RAS1, RGS2, ADE2, IDH2, GLN4, SER1, TUF1, PEX27, BFR1, MRM1, DED1, GEP3, DFR1, ABP140, PUS7, HRK1, YTM1, TPO4, MPD1, CPA1, NOP58, PMT3, MYO2, TEA1, RPA190,
TYE7, MSC6, CIR2, GDH1, ERR1, KEL3, FUM1, YAH1, YPL245W, HUT1, HSP82, NEW1, BMS1, MRPL40, NOP53, ISU1, MRP51, SSE1, MSD1, FMP30, SEC62, NOG1, SSU1, GLR1, SEC16,
MOT1, ATP4, UBP16, TIM50, PDR12, DIG1, CAM1, NOP4, RMI1, HST2, CIP1, RRP12, CIT3, PDH1, SUT2, MCM4, AGC1, SDD4, ROX1, HOS1, TKL1, MRL1, FHL1, CLB2, YLH47,
YPR127W, RRP9, NCE102, TDA6, MRP2, QCR2, OPT2, BDH2, ACS1, MAK16, PMT2, FUN30, FUN14, ERP2, SSA1, VPS8, ERP1, ADE1, SWH1, YBL112C, YBL111C, MIX23, ATP1, KTI11, UBP13,
TOD6, COR1, ECM13, URA7, PET9, YBL029C-A, PIM1, APN2, RRN6, HIR1, HTA2, NTH2, RER2, COQ1, HMT1, ATP3, YRO2, PRP6, NRG2, TAT1, HSP26, MIS1, GWT1, ARG3, SCP160,
SMC3, JEM1, ZAP1, MTR4, UBX6, KAR2, HCA4, YCL019W, YDR034C-D, RDN18-2, RDN25-2, YDR034C-C, YDR098C-A, YDR210W-A, YDR261C-C, LYS20, YFL002W-A, YGR038C-A, TLC1, YGR109W-A, YGR161C-C, RUF5-2, LSO2, YHR007C-A, RDN58-2,
YJR028W, YKL096C-B, RDN37-2, LYS21, YLR154C-H, YLR154C-G, YLR227W-A, YLR410W-A, YML040W, YNL284C-A, YNL054W-A, YOL103W-A, MIP6, YOR192C-A, YOR343W-B, YOR343W-A, SPO24, YPR137C-A, YPR158C-C, YBL005W-A, SNR64, YCL020W, YDR210W-B, YDR261W-A, YDR261W-B,
YFL002W-B, YGR161W-A, YGR161W-B, YHR214C-B, YLR410W-B, YML045W-A, YMR046C, YMR051C, YOR192C-B, YBL100W-A, YBL100W-B, YLR157W-D, RDN5-1, RDT1, MIN9, YPR145C-A, RDN5-2, YHR054C-B, YKL104W-A
